Pathway: hydrogen sulfide biosynthesis
Organism: Pectobacterium carotovorum subsp. carotovorum (strain PC1)

Class: Sulfur metabolism

Sub-pathway: sulfite from sulfate
Step 1 of 3: Sulfate adenylyltransferase subunit 2, gene cysD (PC1_3361), UniProt C6DDH0, EC 2.7.7.4
  sulfate + ATP + H(+) = adenosine 5'-phosphosulfate + diphosphate [RHEA:18133]
  Function: With CysN forms the ATP sulfurylase (ATPS) that catalyzes the adenylation of sulfate producing adenosine 5'-phosphosulfate (APS) and diphosphate, the first enzymatic step in sulfur assimilation pathway. APS synthesis involves the formation of a high-energy phosphoric-sulfuric acid anhydride bond driven by GTP hydrolysis by CysN coupled to ATP hydrolysis by CysD.
  Evidence for the pathway: by sequence model
Step 3 of 3: Phosphoadenosine 5'-phosphosulfate reductase, gene cysH (PC1_3363), UniProt C6DDH2, EC 1.8.4.8
  [thioredoxin]-disulfide + sulfite + adenosine 3',5'-bisphosphate + 2 H(+) = [thioredoxin]-dithiol + 3'-phosphoadenylyl sulfate [RHEA:11724]
  Location: Cytoplasm
  Evidence for the pathway: by sequence model

Sub-pathway: hydrogen sulfide from sulfite (NADPH route)
Step 1 of 1: Sulfite reductase [NADPH] hemoprotein beta-component 1, gene cysI1 (PC1_3306), UniProt C6DCZ7, EC 1.8.1.2
  hydrogen sulfide + 3 NADP(+) + 3 H2O = sulfite + 3 NADPH + 4 H(+) [RHEA:13801]
  Cofactors: siroheme, [4Fe-4S] cluster
  Evidence for the pathway: by sequence model
Step 1 of 1: Sulfite reductase [NADPH] hemoprotein beta-component 2, gene cysI2 (PC1_3364), UniProt C6DDH3, EC 1.8.1.2
  hydrogen sulfide + 3 NADP(+) + 3 H2O = sulfite + 3 NADPH + 4 H(+) [RHEA:13801]
  Cofactors: siroheme, [4Fe-4S] cluster
  Evidence for the pathway: by sequence model
